glucosinolate biosynthesis from hexahomomethionine

Organism: Arabidopsis thaliana
Source: AraCyc PMN 17

Identifier: PWYQT-4475
Pathway class: Glucosinolate Biosynthesis
Linked pathways: 10-(methylsulfanyl)-2-oxodecanoate -> aliphatic glucosinolate biosynthesis, side chain elongation cycle
References: PMID 19483696, 20303821, 18799661, 18458837, 12049923, 15584955, 15358770

Summary:
Supporting evidence for this pathway in Arabidopsis thaliana col: The expected taxonomic range of the pathway includes Arabidopsis thaliana col, and, enzyme(s) that catalyzes one or more of the key reactions in this pathway were predicted in Arabidopsis thaliana col. Summary from MetaCyc: General Background Glucosinolates are secondary metabolites found in 16 plant families, including agriculturally important crop plants of the Brassicaceae such as cabbage, mustard, oilseed rape, and broccoli, as well as the model plant Arabidopsis thaliana, and are responsible for the typical sharp taste and odor of these plants. The glucosinolates are substituted β-thioglucoside N-hydroxysulfates that are formed from any one of eight amino acids, namely, L-alanine, L-valine, L-leucine, L-isoleucine, L-phenylalanine, L-methionine, L-tyrosine and L-tryptophan. Over 115 naturally occurring glucosinolates have been identified. Much of the diversity amongst glucosinolates arises from the addition of different sized alkyl groups to the side chain of the amino acids, principally valine, phenylalanine and methionine [PMID 18458837]. They have been grouped into aliphatic, aromatic, and indolic types, depending on whether they are derived from methionine, phenylalanine and tyrosine, or tryptophan. Indolylmethyl glucosinolates are found mainly in leaves. For a review, see [PMID 12049923]. It should be noted that the anomeric configuration of the glucosinolates is presented in the literature in an inconsistent manner, sometimes as (E)-isomers and sometimes as (Z)-isomers. However, it is now accepted that while the early oxime is in (E)-configuration, the configuration is converted to (Z) by the activity of EC 1.14.14.43, or EC 1.14.14.45, and remains as such. Glucosinolates are stored in the vacuole and come into contact with the enzyme EC 3.2.1.147 (myrosinase) upon breakage of the cell. Myrosinase de-glucosylates the glucosinolates, resulting in formation of nitriles, isothiocyanates and thiocyanates. The precise product that is formed depends on the glucosinolate and whether an epithiospecifier protein is present. The breakdown products give the typical sharp taste and odor to many of the members of brassicaceae that are eaten, such as raddish and mustard. Arabidopsis has been shown to accumulate at least 23 different glucosinolates in both seeds and leaves. About This Pathway Most of our knowledge on glucosinolate metabolism came from studies in Arabidopsis thaliana, which accumulates over 30 different glucosinolates derived from chain-elongated L-methionine (ranging from L-homomethionine to L-hexahomomethionine), L-tryptophan, and L-phenylalanine. The majority of those are the aliphatic glucosinolates derived from chain-elongated methionine. The early part of the biosynthetic pathways leading to the formation of glucosinolates is very similar to that of the pathways involved in cyanogenic glucosides biosynthesis. The pathways begin with an amino acid N-monooxygenase, which is invariably a cytochrome P450 of the CYP79 family. The enzyme catalyzes the multistep conversion of the parent amino acid (or in some cases a chain-elongated form) into the corresponding oxime, the key intermediate of both glucosinolates and cyanogenic glucosides biosynthesis [PMID 11133994, 12464638, 12609033]. In glucosinolate synthesis, the oxime is converted into a glutathione conjugate by the action of different P450 enzymes that belong to the CYP83 family [PMID 11553739, 12970475, 26361733]. Most of the glutathione moiety is cleaved off by peptidases, leaving a thiohydroximate [PMID 19483696], which is subsequently decorated with a sugar [PMID 15584955] and a sulfate group [PMID 15358770], completing the glucosinolate core structure. The side chain is subsequently modified by different tailoring enzymes, resulting in the large variety of different glucosinolates.

Reactions in order:
1. L-hexahomomethionine + 2 dioxygen + 2 reduced [NADPH-hemoprotein reductase] => 3 H2O + CO2 + 2 oxidized [NADPH-hemoprotein reductase] + (E)-9-(methylsulfanyl)nonanal oxime (EC 1.14.14.42; RXNQT-4313)
   enzyme: CYP79F2 hexahomomethionine monooxygenase, encoded by AT1G16400.1
   enzyme: homomethionine N-monooxygenase, encoded by AT1G79370
2. (E)-9-(methylsulfanyl)nonanal oxime + dioxygen + a reduced [NADPH-hemoprotein reductase] => 1-(methylsulfanyl)-9-aci-nitrononane + an oxidized [NADPH-hemoprotein reductase] + H2O (RXN-11419)
   enzyme: CYP83A1 9-methylthiononanaldoxime monooxygenase, encoded by AT4G13770.1
3. 1-(methylsulfanyl)-9-aci-nitrononane + glutathione => (Z)-1-(glutathion-S-yl)-N-hydroxy-ω-(methylsulfanyl)nonan-1-imine + H2O (RXN-11427; spontaneous)
4. (Z)-1-(glutathion-S-yl)-N-hydroxy-ω-(methylsulfanyl)nonan-1-imine + H2O => (Z)-1-(L-cysteinylglycin-S-yl)-N-hydroxy-ω-(methylsulfanyl)nonan-1-imine + L-glutamate (EC 3.4.19.16; RXN-11435)
   enzyme: glucosinolate gamma-glutamyl hydrolase, encoded by AT4G30540
5. (Z)-1-(L-cysteinylglycin-S-yl)-N-hydroxy-ω-(methylsulfanyl)nonan-1-imine + H2O => (Z)-1-(L-cystein-S-yl)-N-hydroxy-ω-(methylsulfanyl)nonan-1-imine + glycine (EC 3.4.13.23; RXN-19587)
   no enzyme is linked to this step in the database
6. (Z)-1-(L-cystein-S-yl)-N-hydroxy-ω-(methylsulfanyl)nonan-1-imine + H2O => (Z)-ω-(methylsulfanyl)nonyl-thiohydroximate + pyruvate + ammonium (EC 4.4.1.13; RXNQT-4323)
   enzyme: cysteine-S-conjugate beta-lyase, encoded by AT4G28410, AT2G24850
   enzyme: alkylthiohydroximate C-S lyase, encoded by AT2G20610; evidence: PMID 14871316. Note: Three lines of evidence were shown to indicate SUR1 is a C-S lyase in glucosinolate biosynthesis: 1) in vivo feeding experiment to the SUR1 mutant plant with p-hydroxyphenylacetaldoxime accumulated the expected C-S lyase substrate S-(p-hydroxyphenylacetohydroximoyl)-L-cysteine; 2) the SUR1 mutant accumulates much less of all glucosinolates measured, compared with the wild type plants, including methionine-, tryptophan- and phenylalanine-derived glucosinolates. It indicates that SUR1 is involved in the C-S lyase step for all glucosinolate biosynthesis; 3) the enzyme activity was further confirmed with the recombinant protein in E. coli, with a commonly used C-S lyase substrate djenkolic acid.
7. (Z)-1-(L-cysteinylglycin-S-yl)-N-hydroxy-ω-(methylsulfanyl)nonan-1-imine + H2O => (Z)-ω-(methylsulfanyl)nonyl-thiohydroximate + L-seryl-glycine (EC 4.4.1; RXN-11443)
   enzyme: enzyme, encoded by AT4G28410, AT2G24850
   enzyme: alkylthiohydroximate C-S lyase, encoded by AT2G20610; evidence: PMID 14871316. Note: Three lines of evidence were shown to indicate SUR1 is a C-S lyase in glucosinolate biosynthesis: 1) in vivo feeding experiment to the SUR1 mutant plant with p-hydroxyphenylacetaldoxime accumulated the expected C-S lyase substrate S-(p-hydroxyphenylacetohydroximoyl)-L-cysteine; 2) the SUR1 mutant accumulates much less of all glucosinolates measured, compared with the wild type plants, including methionine-, tryptophan- and phenylalanine-derived glucosinolates. It indicates that SUR1 is involved in the C-S lyase step for all glucosinolate biosynthesis; 3) the enzyme activity was further confirmed with the recombinant protein in E. coli, with a commonly used C-S lyase substrate djenkolic acid.
   follows step 4
8. UDP-α-D-glucose + (Z)-ω-(methylsulfanyl)nonyl-thiohydroximate => H+ + 8-(methylsulfanyl)octyl-desulfoglucosinolate + UDP (EC 2.4.1.195; RXNQT-4328)
   enzyme: UDP-glucose:thiohydroximate S-glucosyltransferase, encoded by AT1G24100; evidence: PMID 15584955. Note: The recombinant enzyme was in vitro assayed with the commercially available substrate phenylacetothiohydroximate. And the product was confirmed as the expected desulfobenzylglucosinolate. UGT74B1 does not act with IAA, or salicylic acid. The UGT74B1 mutant accumulates less than half of all glucosinolates measured, compared with the wild type plants, including methionine-, tryptophan- and phenylalanine-derived glucosinolates. It indicates that UGT74B1 is involved in the glucosylation step for all glucosinolate biosynthesis.
   follows step 6
9. 8-(methylsulfanyl)octyl-desulfoglucosinolate + 3'-phosphoadenylyl-sulfate => adenosine 3',5'-bisphosphate + H+ + 8-(methylsulfanyl)octyl-glucosinolate (EC 2.8.2.38; RXNQT-4333)
   enzyme: 8-methylthiooctyldesulfoglucosinolate sulfotransferase, encoded by AtSOT17 (AT1G18590); evidence: PMID 15358770, 16367753, 19077143. Note: Three sulfotransferases have been identified to specifically catalyze the sulfo transferring reaction involved in glucosinolate biosynthesis. Substrate specificity varies among the three genes in the same ecotype (C24) and between ecotypes (C24 versus Col). AtSOT16 (C24) has broad substrate specificities. Tryptophan and phenylalanine-derived desulfoglucosinolates (desulfoGS) are the best substrates. Also accepts methionine-derived desulfoGS of chain length C3, C4, C5, C6, C7 and C8, although at much lower activities. AtSOT17 (C24) has narrow substrate specificities. Does not act upon tryptophan-derived desulfoGS. Phenylalanine-derived benzyldesulfoglucosinolate is the best substrate. Also accepts methionine derived desulfoGS but has a strong preference for longer side chains, C6, C7 and C8. AtSOT18 (C24) also has narrow substrate specificities. Does not act upon tryptophan-derived desulfoGS. Accepts phenylalanine-derived desulfoGS. Also accepts methionine derived desulfoGS but has a strong preference of longer side chains, C6, C7 and C8. AtSOT18 (Col) has broad substrate specificities with trytophan, phenylalanine and methionine-derived desulfoGS. Here the enzyme data of ATSOT17 came from the C24 ecotype.
   enzyme: 8-methylthiooctyldesulfoglucosinolate sulfotransferase, encoded by AtSOT16 (AT1G74100); evidence: PMID 15358770, 16367753, 19077143. Note: Three sulfotransferases have been identified to specifically catalyze the sulfo transferring reaction involved in glucosinolate biosynthesis. Substrate specificity varies among the three genes in the same ecotype (C24) and between ecotypes (C24 versus Col). AtSOT16 (C24) has broad substrate specificities. Tryptophan and phenylalanine-derived desulfoglucosinolates (desulfoGS) are the best substrates. Also accepts methionine-derived desulfoGS of chain length C3, C4, C5, C6, C7 and C8, although at much lower activities. AtSOT17 (C24) has narrow substrate specificities. Does not act upon tryptophan-derived desulfoGS. Phenylalanine-derived benzyldesulfoglucosinolate is the best substrate. Also accepts methionine derived desulfoGS but has a strong preference for longer side chains, C6, C7 and C8. AtSOT18 (C24) also has narrow substrate specificities. Does not act upon tryptophan-derived desulfoGS. Accepts phenylalanine-derived desulfoGS. Also accepts methionine derived desulfoGS but has a strong preference of longer side chains, C6, C7 and C8. AtSOT18 (Col) has broad substrate specificities with trytophan, phenylalanine and methionine-derived desulfoGS. Here, the enzyme data of AtSOT16 came from the C24 ecotype.
   enzyme: 8-methylthiooctyldesulfoglucosinolate sulfotransferase, encoded by AtSOT18 (AT1G74090); evidence: PMID 15358770, 16367753, 19077143. Note: Three sulfotransferases have been identified to specifically catalyze the sulfo transferring reaction involved in glucosinolate biosynthesis. Substrate specificity varies among the three genes in the same ecotype (C24) and between ecotypes (C24 versus Col). AtSOT16 (C24) has broad substrate specificities. Tryptophan and phenylalanine-derived desulfoglucosinolates (desulfoGS) are the best substrates. Also accepts methionine-derived desulfoGS of chain length C3, C4, C5, C6, C7 and C8, although at much lower activities. AtSOT17 (C24) has narrow substrate specificities. Does not act upon tryptophan-derived desulfoGS. Phenylalanine-derived benzyldesulfoglucosinolate is the best substrate. Also accepts methionine derived desulfoGS but has a strong preference for longer side chains, C6, C7 and C8. AtSOT18 (C24) also has narrow substrate specificities. Does not act upon tryptophan-derived desulfoGS. Accepts phenylalanine-derived desulfoGS. Also accepts methionine derived desulfoGS but has a strong preference of longer side chains, C6, C7 and C8. AtSOT18 (Col) has broad substrate specificities with trytophan, phenylalanine and methionine-derived desulfoGS. Here the enzyme data of AtSOT18 came from the Col ecotype.
10. 8-(methylsulfanyl)octyl-glucosinolate + dioxygen + NADPH + H+ => 8-(methylsulfinyl)octyl-glucosinolate + H2O + NADP+ (EC 1.14.13.237; RXNQT-4338)
   enzyme: 8-methylthiooctylglucosinolate S-oxygenase, encoded by GS-OX5 (AT1G12140), GS-OX4 (AT1G62570); evidence: PMID 18799661
   enzyme: aliphatic glucosinolate S-oxygenase, encoded by AT5G07800, AT1G62600
   enzyme: 8-methylthiooctylglucosinolate S-oxygenase, encoded by GS-OX1 (AT1G65860), GS-OX2 (AT1G62540), GS-OX3 (AT1G62560)

Genes (32): CYP79F2, CYP79C1, CYP83A1, AT4G30540, AT4G28410, SUR1, TAT3, UGT74B1, SOT17, SOT16, SOT18, FMO GS-OX5, FMO GS-OX4, AT5G07800, FMO GS-OX1, AT1G62600, FMO GS-OX2, FMO GS-OX3, CYP79F1, CYP79C2, UGT74F1, FMO, AT1G12130, AT1G12160, NOGC1, AT1G62620, AT1G63340, AT1G63370, AT1G63390, AT5G61290, GGT4, AT4G28420
